Ortholog: nuclear receptor coactivator 4
KEGG ortholog K09289
Symbol: NCOA4, PTC3

## Pathways
Ferroptosis (map04216)
Pathways in cancer (map05200)
Thyroid cancer (map05216)

## Diseases
Thyroid cancer (H00032)

## Genes in model organisms
Homo sapiens (human): NCOA4
Mus musculus (house mouse): Ncoa4
Rattus norvegicus (rat): Ncoa4
Danio rerio (zebrafish): ncoa4

## References
Yeh S and Chang C. Cloning and characterization of a specific coactivator, ARA70, for the androgen receptor in human prostate cells. Proc Natl Acad Sci U S A 93:5517-21 (1996) PMID:8643607
